MNXR143040: Two linked disacharide pentapeptide and tetrapeptide murein units (uncrosslinked, middle of chain) exchange

Reaction: Two linked disacharide pentapeptide and tetrapeptide murein units (uncrosslinked, middle of chain) [side 1] = Two linked disacharide pentapeptide and tetrapeptide murein units (uncrosslinked, middle of chain) [side 2]
Mass and charge balanced. Transport between compartments.

The same reaction in each source database:
- BiGG EX_murein5p4p_e (Two linked disacharide pentapeptide and tetrapeptide murein units (uncrosslinked, middle of chain) exchange): Two linked disacharide pentapeptide and tetrapeptide murein units (uncrosslinked, middle of chain) [model boundary] = Two linked disacharide pentapeptide and tetrapeptide murein units (uncrosslinked, middle of chain) [extracellular]
